EC 1.18.1.2: ferredoxin-NADP+ reductase (BRENDA) (part 12 of 18)
Reaction: 2 reduced ferredoxin + NADP+ + H+ = 2 oxidized ferredoxin + NADPH

Expression:
- the petH gene encoding ferredoxin:NADP+ oxidoreductase has two translation products depending on growth conditions and leading to two isoforms. Under standard conditions where FNRL accumulates, two transcriptional start points are found at -52 and -34 relative to the first translation start site. Under nitrogen-starvation conditions where FNRS accumulates a transcriptional start point is mapped at -126 relative to the first translation start site. Therefore, the transcript responsible for FNRS translation is longer than that producing FNRL; Synechocystis sp. [Omairi-Nasser 2011]
- down-regulated (low temperature treatment specifically affects RFNR2 accumulation in roots); Arabidopsis thaliana [Grabsztunowicz 2021]
- up-regulated (a 2.2fold induction of expression is observed in the presence of the superoxide-generating agents methyl viologen and 2,3-dimethoxy-1,4-naphthoquinone); Xanthomonas axonopodis [Tondo 2011]
- up-regulated (enzyme expression is highly induced in response to treatments with paraquat or sodium hypochlorite); Pseudomonas aeruginosa [Boonma 2017]
- up-regulated (free enzyme activity increases under iron deficiency and during diazotrophic conditions); Synechocystis sp. PCC 6803, Trichormus variabilis [Alcantara-Sanchez 2017]
- up-regulated (low CO2 enhances the expression and activity of FNR and the cyclic photosystem I mediated by FNR); Synechocystis sp. [Liu 2010]
- up-regulated (ozone treatment of plants enhances accumulation of RFNR1); Arabidopsis thaliana [Grabsztunowicz 2021]
- up-regulated (the level of Fpr is significantly increased in Escherichia coli cultured in lower iron concentrations (0.017-12.2 ppm)); Escherichia coli [Takeda 2010]
- up-regulated (transcriptional regulator NtcA binding to this distal promoter is responsible for the enzyme'S translation in heterocysts); Synechocystis sp. PCC 6803 [Omairi-Nasser 2014]

Localisation:
- nucleus-encoded enzyme; Cyanophora paradoxa [Ceccarelli 2004]
- apicoplast; Plasmodium falciparum [Kimata-Ariga 2007, Milani 2007]
- apicoplast (active NADPH-enzyme-ferredoxin cascade); Plasmodium falciparum [Kimata-Ariga 2007]
- chloroplast; Bryopsis corticulans, Spinacia oleracea, Pisum sativum, Zea mays, Capsicum annuum, Cyanobacteria, Triticum aestivum, Arabidopsis thaliana, Rhodobacter capsulatus, Brassica napus, Synechocystis sp. PCC 6803, Trichormus variabilis, Nostoc sp. PCC 7119, Chlamydomonas reinhardtii [Satoh 1981, Carrillo 1981, Gozzer 1977, Böhme 1977, Böhme H. 1978, Ceccarelli 2004, Carrillo 2003, Grzyb 2004, Karplus 2004, Grzyb 2008, Lintala 2007, Kimata-Ariga 2010, Szymanska 2010, Grzyb 2011, Valle 2015, Tewari 2014, Alcantara-Sanchez 2017, Mulo 2017, Koskela 2018, Lehtimaeki 2014, Kozuleva 2016, Terauchi 2009]
- chloroplast (FNR is a soluble protein associated with thylakoid membranes); Pisum sativum [Alte 2010]
- chloroplast (FNR occurs in stroma and bound to thylakoid membranes); Spinacia oleracea, Zea mays, Nicotiana tabacum [Benz 2010]
- chloroplast (FNR occurs in stroma, at the inner envelope membrane, and bound to thylakoid membranes. Tic62 and TROL complexes are responsible for the major part of the thylakoid-bound pool of FNR); Arabidopsis thaliana [Benz 2010]
- chloroplast (associated to the grana fraction); Spinacia oleracea [Medina 2004]
- chloroplast (distribution between thylakoid membranes and chloroplast stroma in Nicotiana tabacum. Thylakoids of transgenic plants with 5fold increase in enzyme protein show only about 20% increase in electron transport from water to NADP+. transgenic plants fail to show significant differences in CO2 assimilation rates but show enhanced tolerance to photooxidative damage and redox-cycling herbicides); Pisum sativum [Rodriguez 2007]
- chloroplast (isozyme FNRI is targeted to the chloroplasts. The two chloroplast proteins, Tic62 and TROL, form high molecular weight protein complexes with FNR at the thylakoid membrane, and thus seem to act as the long-sought molecular anchors of FNR to the thylakoid membrane, overview); Arabidopsis thaliana [Mulo 2010]
- chloroplast (isozyme FNRII is targeted to the chloroplasts. The two chloroplast proteins, Tic62 and TROL, form high molecular weight protein complexes with FNR at the thylakoid membrane, and thus seem to act as the long-sought molecular anchors of FNR to the thylakoid membrane, overview); Arabidopsis thaliana [Mulo 2010]
- chloroplast (subchloroplast localization of pFNR isoforms, overview. Isozyme FNRI with subforms pFNRISKKQ and pFNRIKKVS shows a differential distribution between stroma and thylakoid with 76% of pFNRISKKQ and only 33% of pFNRIKKVS located in the thylakoid pool); Triticum aestivum [Moolna 2010]
- chloroplast (subchloroplast localization of pFNR isoforms, overview. Isozyme FNRII with subforms pFNRIIISKK and pFNRIIKKQD shows an eual distribution between stroma and thylakoid); Triticum aestivum [Moolna 2010]
- chloroplast (the enzyme is targeted to the chloroplasts. The two chloroplast proteins, Tic62 and TROL, form high molecular weight protein complexes with FNR at the thylakoid membrane, and thus seem to act as the long-sought molecular anchors of FNR to the thylakoid membrane, overview); Triticum aestivum, Zea mays [Mulo 2010]
- chloroplast stroma; Arabidopsis thaliana, Brassica napus [Lintala 2009, Tewari 2014]
- cytoplasm; Thermotoga maritima, Synechocystis sp. PCC 6803, Trichormus variabilis [Demmer 2015, Alcantara-Sanchez 2017]
- membrane; Synechocystis sp. PCC 6803 [Grzyb 2018]
- membrane (weakly bound); Spinacia oleracea [Medina 2004]
- mitochondrion; Ovis aries, Sus scrofa, Rattus norvegicus, Gallus gallus [Yamazaki 1990, Gnanaiah 1986, Pedersen 1978, Yoon 1980]
- mitochondrion (mtFNR); Cryptosporidium parvum [Lei 2010]
- phycobilisome; Arthrospira platensis, Agarophyton chilense [Morsy 2008, Vorphal 2017]
- phycobilisome (enzyme is bound to phycobilisomes via the N-terminal enzyme domain to the peripheral rods of the phycobilisome, average value of 1.3 molecules of enzyme per phycobilisome, structure modeling, interaction analysis); Synechococcus sp. [Gomez-Lojero 2003]
- plastid; Pisum sativum, Spinacia oleracea, Zea mays, Capsicum annuum, Leptospira interrogans, Nostoc sp. PCC 7119 [Bowsher 1993, Ceccarelli 2004, Carrillo 2003, Karplus 2004, Musumeci 2011, Soldano 2014, Mulo 2017]
- plastid (root); Arabidopsis thaliana [Grabsztunowicz 2021]
- protoplast; Brassica napus [Tewari 2014]
- soluble; Escherichia coli, Rhodobacter capsulatus, Zea mays, Arabidopsis thaliana [Jarrett 2002, Bittel 2003, Mulo 2010, Grabsztunowicz 2021]
- stroma; Arabidopsis thaliana [Lintala 2007]
- thylakoid; Pisum sativum, Arabidopsis thaliana, Chlamydomonas reinhardtii [Carrillo 2003, Lintala 2007, Yacoby 2011]
- thylakoid membrane; Trichormus variabilis, Spinacia oleracea, Euglena gracilis, Arthrospira platensis, Cyanidium caldarium, Zea mays, Synechocystis sp., Arabidopsis thaliana, Synechocystis sp. PCC 6803, Chlamydomonas reinhardtii [Scherer 1988, Hosler 1985, Zanetti 1980a, Spano 1987, Apley 1985, Zanetti 1980b, Suss 1979, Zanetti 1984, Clark 1984, Shin 1990, Bojko 2003, Morsy 2008, Mulo 2010, Liu 2010, Szymanska 2010, Lintala 2014, Alcantara-Sanchez 2017, Mosebach 2017, Kozuleva 2016]
- thylakoid membrane (FNR is a soluble protein associated with thylakoid membranes); Pisum sativum [Alte 2010]
- thylakoid membrane (FNR is bound to thylakoid membranes); Spinacia oleracea, Zea mays, Nicotiana tabacum, Arabidopsis thaliana [Benz 2010]
- thylakoid membrane (In Arabidopsis thaliana, FNR1 is essential for the binding of FNR to the thylakoid membrane, hence in FNR1-lacking plant lines FNR2 can only be found in stroma.); Arabidopsis thaliana [Lintala 2009]
- thylakoid membrane (the enzyme is associated with the stromal side of the thylakoid membrane in the chloroplast); Spinacia oleracea, Triticum aestivum [Grzyb 2008]
- thylakoid membrane (tightly bound or loosely bound on the outer surface, 2 enzyme pools); Spinacia oleracea [Grzyb 2004]

Source tissue:
- CpmtFd and CpmtFNR genes are constitutively transcribed during the complex parasite life cycle, real-time quantitative RT-PCR expression analysis, overview; Cryptosporidium parvum [Lei 2010]
- only minor amount of chloroplast isozyme FNR mRNA are detected in the stems, flowers and siliques. Chloroplast FNR transcripts or FNR proteins are not detected in the root tissue; Arabidopsis thaliana [Mulo 2010]
- only minor amount of chloroplast isozyme FNR1 mRNA are detected in the stems, flowers and siliques. Chloroplast FNR transcripts or FNR proteins are not detected in the root tissue; Arabidopsis thaliana [Mulo 2010]
- the Arabidopsis thaliana RFNR isoforms show distinct gene expression patterns in roots and in leaves, isozyme expression patterns and localization study, overview; Arabidopsis thaliana [Grabsztunowicz 2021]
- adrenal gland; Ovis aries, Rattus norvegicus [Yamazaki 1990, Sagara Y.; Watanabe 1999]
- cell culture (high- or low-CO2-grown (H or L)-cells); Synechocystis sp. [Liu 2010]
- commercial preparation; Spinacia oleracea [Levy 1988]
- heterocyst; Cyanobacteria [Carrillo 2003]
- kidney; Sus scrofa, Gallus gallus [Gnanaiah 1986, Yoon 1980]
- leaf; Spinacia oleracea, Zea mays, Pisum sativum, Capsicum annuum, Helianthus annuus, Triticum aestivum, Arabidopsis thaliana, Oryza sativa Japonica Group, Brassica napus [Zanetti 1980a, Gozzer 1977, Böhme 1977, Apley 1985, Carrillo 1983, Zanetti 1981, Böhme H. 1978, Zanetti 1984, Shin 1990, Shin M. 1973, Ceccarelli 2004, Carrillo 2003, Grzyb 2004, Karplus 2004, Maeda 2005, Talts 2007, Grzyb 2008, Lintala 2007, Lintala 2009, Mulo 2010, Szymanska 2010, Grzyb 2011, Bowsher 2011, Lee 2011, Higuchi-Takeuchi 2011]
- leaf; further papers [Tewari 2014, Kinoshita 2017, Kinoshita 2015, Koskela 2018, Lehtimaeki 2014, Kozuleva 2016]
- leaf (even if only the RFNR1 gene is expressed in leaf veins, both isoforms can be detected in leaf vasculature. Isozyme RFNR1 is strongly expressed in leaf veins); Arabidopsis thaliana [Grabsztunowicz 2021]
- leaf (four distinct leaf FNR isoforms, two in each group, FNRI and FNRII); Triticum aestivum [Mulo 2010]
- leaf (isozyme L-FNR I); Zea mays [Kimata-Ariga 2010]
- leaf (leaf-type, or chloroplast, or photosynthetic LFNR); Spinacia oleracea, Zea mays, Nicotiana tabacum, Arabidopsis thaliana [Benz 2010]
- leaf (photosynthetic leaf isozyme); Spinacia oleracea [Aliverti 2004]
- leaf (primary wheat leaf); Triticum aestivum [Moolna 2010]
- leaf tip (even if only the RFNR1 gene is expressed in leaf veins, both isoforms can be detected in leaf vasculature. Expression of the RFNR2 gene is detectable only in leaf tips (hydathodes) of young seedlings); Arabidopsis thaliana [Grabsztunowicz 2021]
- liver; Rattus norvegicus [Pedersen 1978]
- root; Raphanus sativus, Zea mays, Pisum sativum, Spinacia oleracea, Capsicum annuum, Arabidopsis thaliana [Morigasaki 1990, Aliverti 2001, Bowsher 1993, Carrillo 2003, Karplus 2004, Shinohara 2017, Hachiya 2016]
- root (nonphotosynthetic root isozyme); Spinacia oleracea [Aliverti 2004]
- root (strict regulation of RFNR gene expression and differential accumulation of the RFNR isoforms within the root); Arabidopsis thaliana [Grabsztunowicz 2021]
- rosette leaf (both FNR chloroplast isozyme genes are predominantly expressed in the rosette leaves); Arabidopsis thaliana [Mulo 2010]
- seedling; Pisum sativum [Dutton 1979]
- seedling (young leaf tips); Arabidopsis thaliana [Grabsztunowicz 2021]
- sporozoite; Cryptosporidium parvum [Lei 2010]
- sprout (non-photosynthetic plant tissue); Phaseolus vulgaris [Hirasawa 1990]

References:
[Yamazaki 1990] Yamazaki, M.; Ichikawa, Y. Crystallization and comparative characterization of reduced nicotinamide adenine dinucleotide phosphate-ferredoxin reductase from sheep adrenocortical mitochondria (1990), Comp. Biochem. Physiol. B, 96, 93-100.
[Scherer 1988] Scherer, S.; Alpes, I.; Sadowski, H.; B๖ger, P. Ferredoxin-NADP+ oxidoreductase is the respiratory NADPH dehydrogenase of the cyanobacterium Anabaena variabilis (1988), Arch. Biochem. Biophys., 267, 228-235.
[Hosler 1985] Hosler, J.P.; Yocum, C.F. Heparin inhibition of ferredoxin-NADP reductase in chloroplast thylakoid membranes (1985), Arch. Biochem. Biophys., 236, 473-478.
[Satoh 1981] Satoh, K. Fluorescence induction and activity of ferredoxin-NADP+ reductase in Bryopsis chloroplasts (1981), Biochim. Biophys. Acta, 638, 327-333.
[Carrillo 1981] Carrillo, N.; Lucero, H.A.; Vallejos, R.H. Light modulation of chloroplast membrane-bound ferredoxin-NADP+ oxidoreductase (1981), J. Biol. Chem., 256, 1058-1059.
[Zanetti 1980a] Zanetti, G.; Arosio, P. Solubilization from spinach thylakoids of a higher molecular weight form of ferredoxin-NADP+ reductase (1980), FEBS Lett., 111, 373-376.
[Dutton 1979] Dutton, J.E.; Rogers, L.J. Multiple isoenzymes of ferredoxin-nicotinamide-adenine dinucleotide phosphate (oxidized) reductase from Pisum sativum (1979), Biochem. Soc. Trans., 7, 1262-1264.
[Gozzer 1977] Gozzer, C.; Zanetti, G.; Galliano, M.; Sacchi, G.A.; Minchiotti, L.; Curti, B. Molecular heterogeneity of ferredoxin-NADP+ reductase from spinach leaves (1977), Biochim. Biophys. Acta, 485, 278-290.
[Böhme 1977] Böhme, H. On the role of ferredoxin and ferredoxin-NADP+ reductase in cyclic electron transport of spinach chloroplasts (1977), Eur. J. Biochem., 72, 283-289.
[Morigasaki 1990] Morigasaki, S.; Takata, K.; Suzuki, T.; Wada, K. Purification and characterization of a ferredoxin-NADP+ oxidoreductase-like enzyme from radish root tissues (1990), Plant Physiol., 93, 896-901.
[Hirasawa 1990] Hirasawa, M.; Chang, K.T.; Knaff, D.B. Characterization of a ferredoxin:NADP+ oxidoreductase from a nonphotosynthetic plant tissue (1990), Arch. Biochem. Biophys., 276, 251-258.
[Levy 1988] Levy, L.M.; Bets, G.F. Interaction of NADPH and triazine dyes with ferredoxin-NADP+ oxidoreductase (1988), Biochim. Biophys. Acta, 955, 236-242.
[Spano 1987] Spano, A.J.; Schiff, J.A. Purification, properties, and cellular localization of Euglena ferredoxin-NADP reductase (1987), Biochim. Biophys. Acta, 894, 484-498.
[Gnanaiah 1986] Gnanaiah, W.; Omdahl, J.L. Isolation and characterization of pig kidney mitochondrial ferredoxin:NADP+ oxidoreductase (1986), J. Biol. Chem., 261, 12649-12654.
[Apley 1985] Apley, E.C.; Wagner, R.; Engelbrecht, S. Rapid procedure for the preparation of ferredoxin-NADP+ oxidoreductase in molecularly pure form at 36 kDa (1985), Anal. Biochem., 150, 145-154.
[Carrillo 1983] Carrillo, N.; Vallejos, R.H. Interaction of ferredoxin-NADP+ oxidoreductase with triazine dyes. A rapid purification method by affinity chromatography (1983), Biochim. Biophys. Acta, 742, 285-294.
[Zanetti 1981] Zanetti, G. The reduction of iodonitrotetrazolium chloride by ferredoxin-NADP+ reductase: a new tool for the characterization of the spinach chloroplast flavoprotein (1981), Plant Sci. Lett., 23, 55-61.
[Zanetti 1980b] Zanetti, G.; Curti, B. Ferredoxin-NADP+ oxidoreductase (1980), Methods Enzymol., 69, 250-255.
[Suss 1979] Suss, K.H. Isolation and partial characterization of membrane-bound ferredoxin-NADP+-reductase from chloroplasts (1979), FEBS Lett., 101, 305-310.
[Pedersen 1978] Pedersen, J.I.; Godager, H.K. Purification of NADPH-ferredoxin reductase from rat liver mitochondria (1978), Biochim. Biophys. Acta, 525, 28-36.
[Böhme H. 1978] Böhme H. Quantitative determination of ferredoxin, ferredoxin-NADP+ reductase and plastocyanin in spinach chloroplasts (1978), Eur. J. Biochem., 83, 137-141.
[Zanetti 1984] Zanetti, G.; Aliverti, A.; Curti, B. A cross-linked complex eetween ferredoxin and ferredoxin-NADP+ reductase (1984), J. Biol. Chem., 259, 6153-6157.
[Clark 1984] Clark, R.D.; Hawkesford M.J.; Coughlan, J.B.; Hind, G. Association of ferredoxin-NADP+ oxidoreductase with the chloroplast cytochrome b-f complex (1984), FEBS Lett., 174, 137-142.
[Yoon 1980] Yoon, P.S.; DeLuca, H.F. Purification and properties of vitamin D hydroxylases (1980), Methods Enzymol., 67, 430-440.
[Shin 1990] Shin, M.; Tsujita, M.; Tomizawa, H.; Sakihama, N.; Kamei, K.; Oshino R. Proteolytic degradation of ferredoxin-NADP+ reductase during purification from spinach (1990), Arch. Biochem. Biophys., 279, 97-103.
[Shin M. 1973] Shin M. Complex formation by ferredoxin-NADP+ reductase with ferredoxin or NADP+ (1973), Biochim. Biophys. Acta, 292, 13-19.
[Aliverti 2001] Aliverti, A.; Faber, R.; Finnerty, C.M.; Ferioli, C.; Pandini, V.; Negri, A.; Karplus, P.A.; Zanetti, G. Biochemical and crystallographic characterization of ferredoxin-NADP+ reductase from nonphotosynthetic tissues (2001), Biochemistry, 40, 14501-14508.
[Bowsher 1993] Bowsher, C.G.; Dunbar, B.; Emes, M.J. The purification and properties of ferredoxin-NADP+ oxidoreductase from roots of Pisum sativum L. (1993), Protein Expr. Purif., 4, 512-518.
[Sagara Y.; Watanabe 1999] Sagara Y.; Watanabe, Y.; Kodama, H.; Aramaki, H. cDNA cloning, overproduction and characterization of rat adrenodoxin reductase (1999), Biochim. Biophys. Acta, 1434, 284-295.
[Gomez-Lojero 2003] Gomez-Lojero, C.; Perez-Gomez, B.; Shen, G.; Schluchter, W.M.; Bryant, D.A. Interaction of ferredoxin:NADP+ oxidoreductase with phycobilisomes and phycobilisome substructures of the cyanobacterium Synechococcus sp. strain PCC 7002 (2003), Biochemistry, 42, 13800-13811.
[Aliverti 2004] Aliverti, A.; Pandini, V.; Zanetti, G. Domain exchange between isoforms of ferredoxin-NADP+ reductase produces a functional enzyme (2004), Biochim. Biophys. Acta, 1696, 93-101.
[Ceccarelli 2004] Ceccarelli, E.A.; Arakaki, A.K.; Cortez, N.; Carrillo, N. Functional plasticity and catalytic efficiency in plant and bacterial ferredoxin-NADP(H) reductases (2004), Biochim. Biophys. Acta, 1698, 155-165.
[Carrillo 2003] Carrillo, N.; Ceccarelli, E.A. Open questions in ferredoxin-NADP+ reductase catalytic mechanism (2003), Eur. J. Biochem., 270, 1900-1915.
[Jarrett 2002] Jarrett, J.T.; Wan, J.T. Thermal inactivation of reduced ferredoxin (flavodoxin):NADP+ oxidoreductase from Escherichia coli (2002), FEBS Lett., 529, 237-242.
[Bittel 2003] Bittel, C.; Tabares, L.C.; Armesto, M.; Carrillo, N.; Cortez, N. The oxidant-responsive diaphorase of Rhodobacter capsulatus is a ferredoxin (flavodoxin)-NADP(H) reductase (2003), FEBS Lett., 553, 408-412.
[Grzyb 2004] Grzyb, J.; Waloszek, A.; Latowski, D.; Wieckowski, S. Effect of cadmium on ferredoxin:NADP+ oxidoreductase activity (2004), J. Inorg. Biochem., 98, 1338-1346.
[Medina 2004] Medina, M.; Gomez-Moreno, C. Interaction of ferredoxin-NADP+ reductase with its substrates: optimal interaction for efficient electron transfer (2004), Photosynth. Res., 79, 113-131.
[Karplus 2004] Karplus, P.A.; Faber, H.R. Structural aspects of plant ferredoxin: NADP(+) oxidoreductases (2004), Photosynth. Res., 81, 303-315.
[Bojko 2003] Bojko, M.; Kruk, J.; Wieckowski, S. Plastoquinones are effectively reduced by ferredoxin:NADP+ oxidoreductase in the presence of sodium cholate micelles. Significance for cyclic electron transport and chlororespiration (2003), Phytochemistry, 64, 1055-1060.
[Maeda 2005] Maeda, M.; Lee, Y.H.; Ikegami, T.; Tamura, K.; Hoshino, M.; Yamazaki, T.; Nakayama, M.; Hase, T.; Goto, Y. Identification of the N- and C-terminal substrate binding segments of ferredoxin-NADP+ reductase by NMR (2005), Biochemistry, 44, 10644-10653.
[Kimata-Ariga 2007] Kimata-Ariga, Y.; Kurisu, G.; Kusunoki, M.; Aoki, S.; Sato, D.; Kobayashi, T.; Kita, K.; Horii, T.; Hase, T. Cloning and characterization of ferredoxin and ferredoxin-NADP+ reductase from human malaria parasite (2007), J. Biochem., 141, 421-428.
[Milani 2007] Milani, M.; Balconi, E.; Aliverti, A.; Mastrangelo, E.; Seeber, F.; Bolognesi, M.; Zanetti, G. Ferredoxin-NADP(+) reductase from Plasmodium falciparum undergoes NADP(+)-dependent dimerization and inactivation: functional and crystallographic analysis (2007), J. Mol. Biol., 367, 501-513.
[Rodriguez 2007] Rodriguez, R.E.; Lodeyro, A.; Poli, H.O.; Zurbriggen, M.; Peisker, M.; Palatnik, J.F.; Tognetti, V.B.; Tschiersch, H.; Hajirezaei, M.R.; Valle, E.M.; Carrillo, N. Transgenic tobacco plants overexpressing chloroplastic ferredoxin-NADP(H) reductase display normal rates of photosynthesis and increased tolerance to oxidative stress (2007), Plant Physiol., 143, 639-649.
[Talts 2007] Talts, E.; Oja, V.; Raemma, H.; Rasulov, B.; Anijalg, A.; Laisk, A. Dark inactivation of ferredoxin-NADP reductase and cyclic electron flow under far-red light in sunflower leaves (2007), Photosynth. Res., 94, 109-120.
[Grzyb 2008] Grzyb, J.; Malec, P.; Rumak, I.; Garstka, M.; Strzalka, K. Two isoforms of ferredoxin:NADP(+) oxidoreductase from wheat leaves: purification and initial biochemical characterization (2008), Photosynth. Res., 96, 99-112.
[Lintala 2007] Lintala, M.; Allahverdiyeva, Y.; Kidron, H.; Piippo, M.; Battchikova, N.; Suorsa, M.; Rintamaeki, E.; Salminen, T.A.; Aro, E.M.; Mulo, P. Structural and functional characterization of ferredoxin-NADP+-oxidoreductase using knock-out mutants of Arabidopsis (2007), Plant J., 49, 1041-1052.
[Morsy 2008] Morsy, F.; Nakajima, M.; Yoshida, T.; Fujiwara, T.; Sakamoto, T.; Wada, K. Subcellular localization of ferredoxin-NADP+ oxidoreductase in phycobilisome retaining oxygenic photosysnthetic organisms (2008), Photosynth. Res., 95, 73-85.
[Lintala 2009] Lintala, M.; Allahverdiyeva, Y.; Kangasjaervi, S.; Lehtimaeki, N.; Keraenen, M.; Rintamaeki, E.; Aro, E.M.; Mulo, P. Comparative analysis of leaf-type ferredoxin-NADP oxidoreductase isoforms in Arabidopsis thaliana (2009), Plant J., 57, 1103-1115.
[Kimata-Ariga 2010] Kimata-Ariga, Y.; Sakakibara, Y.; Ikegami, T.; Hase, T. Electron transfer of site-specifically cross-linked complexes between ferredoxin and ferredoxin-NADP+ reductase (2010), Biochemistry, 49, 10013-10023.
[Mulo 2010] Mulo, P. Chloroplast-targeted ferredoxin-NADP+ oxidoreductase (FNR): Structure, function and location (2010), Biochim. Biophys. Acta, 1807, 927-934.
[Moolna 2010] Moolna, A.; Bowsher, C.G. The physiological importance of photosynthetic ferredoxin NADP+ oxidoreductase (FNR) isoforms in wheat (2010), J. Exp. Bot., 61, 2669-2681.
[Liu 2010] Liu, Y.; Ma, W.; Mi, H. Increase of the expression and activity of ferredoxin-NADP+ oxidoreductase in the cells adapted to low CO2 in the cyanobacterium Synechocystis 6803 (2010), Photosynthetica, 48, 417-420.
[Szymanska 2010] Szymanska, R.; Dluzewska, J.; Slesak, I.; Kruk, J. Ferredoxin:NADP+ oxidoreductase bound to cytochrome b6f complex is active in plastoquinone reduction: implications for cyclic electron transport (2010), Physiol. Plant., 141, 289-298.
[Grzyb 2011] Grzyb, J.; Bojko, M.; Waloszek, A.; Strzalka, K. Ferredoxin:NADP+ oxidoreductase as a target of Cd2+ inhibitory action - biochemical studies (2011), Phytochemistry, 72, 14-20.
[Alte 2010] Alte, F.; Stengel, A.; Benz, J.P.; Petersen, E.; Soll, J.; Groll, M.; Boelter, B. Ferredoxin:NADPH oxidoreductase is recruited to thylakoids by binding to a polyproline type II helix in a pH-dependent manner (2010), Proc. Natl. Acad. Sci. USA, 107, 19260-19265.
[Lei 2010] Lei, C.; Rider, S.D.; Wang, C.; Zhang, H.; Tan, X.; Zhu, G. The apicomplexan Cryptosporidium parvum possesses a single mitochondrial-type ferredoxin and ferredoxin:NADP+ reductase system (2010), Protein Sci., 19, 2073-2084.
[Benz 2010] Benz, J.P.; Lintala, M.; Soll, J.; Mulo, P.; Boelter, B. A new concept for ferredoxin-NADP(H) oxidoreductase binding to plant thylakoids (2010), Trends Plant Sci., 15, 608-613.
[Takeda 2010] Takeda, K.; Sato, J.; Goto, K.; Fujita, T.; Watanabe, T.; Abo, M.; Yoshimura, E.; Nakagawa, J.; Abe, A.; Kawasaki, S.; Niimura, Y. Escherichia coli ferredoxin-NADP+ reductase and oxygen-insensitive nitroreductase are capable of functioning as ferric reductase and of driving the Fenton reaction (2010), Biometals, 23, 727-737.
[Bowsher 2011] Bowsher, C.G.; Eyres, L.M.; Gummadova, J.O.; Hothi, P.; McLean, K.J.; Munro, A.W.; Scrutton, N.S.; Hanke, G.T.; Sakakibara, Y.; Hase, T. Identification of N-terminal regions of wheat leaf ferredoxin NADP+ oxidoreductase important for interactions with ferredoxin (2011), Biochemistry, 50, 1778-1787.
[Musumeci 2011] Musumeci, M.A.; Botti, H.; Buschiazzo, A.; Ceccarelli, E.A. Swapping FAD binding motifs between plastidic and bacterial ferredoxin-NADP(H) reductases (2011), Biochemistry, 50, 2111-2122.
[Lee 2011] Lee, Y.H.; Ikegami, T.; Standley, D.M.; Sakurai, K.; Hase, T.; Goto, Y. Binding energetics of ferredoxin-NADP+ reductase with ferredoxin and its relation to function (2011), ChemBioChem, 12, 2062-2070.
[Omairi-Nasser 2011] Omairi-Nasser, A.; de Gracia, A.G.; Ajlani, G. A larger transcript is required for the synthesis of the smaller isoform of ferredoxin:NADP oxidoreductase (2011), Mol. Microbiol., 81, 1178-1189.
[Higuchi-Takeuchi 2011] Higuchi-Takeuchi, M.; Ichikawa, T.; Kondou, Y.; Matsui, K.; Hasegawa, Y.; Kawashima, M.; Sonoike, K.; Mori, M.; Hirochika, H.; Matsui, M. Functional analysis of two isoforms of leaf-type ferredoxin-NADP(+)-oxidoreductase in rice using the heterologous expression system of Arabidopsis (2011), Plant Physiol., 157, 96-108.
[Tondo 2011] Tondo, M.L.; Musumeci, M.A.; Delprato, M.L.; Ceccarelli, E.A.; Orellano, E.G. Structural-functional characterization and physiological significance of ferredoxin-NADP reductase from Xanthomonas axonopodis pv. citri (2011), PLoS ONE, 6, e27124.
[Yacoby 2011] Yacoby, I.; Pochekailov, S.; Toporik, H.; Ghirardi, M.L.; King, P.W.; Zhang, S. Photosynthetic electron partitioning between [FeFe]-hydrogenase and ferredoxin:NADP+-oxidoreductase (FNR) enzymes in vitro (2011), Proc. Natl. Acad. Sci. USA, 108, 9396-9401.
[Valle 2015] Valle, L.; Abatedaga, I.; Vieyra, F.E.; Bortolotti, A.; Cortez, N.; Borsarelli, C.D. Enhancement of photophysical and photosensitizing properties of flavin adenine dinucleotide by mutagenesis of the C-terminal extension of a bacterial flavodoxin reductase (2015), Chemphyschem, 16, 872-883 .
[Demmer 2015] Demmer, J.K.; Huang, H.; Wang, S.; Demmer, U.; Thauer, R.K.; Ermler, U. Insights into flavin-based electron bifurcation via the NADH-dependent reduced ferredoxin NADP oxidoreductase structure (2015), J. Biol. Chem., 290, 21985-21995 .
[Lintala 2014] Lintala, M.; Schuck, N.; Thormählen, I.; Jungfer, A.; Weber, K.; Weber, A.; Geigenberger, P.; Soll, J.; Bölter, B.; Mulo, P. Arabidopsis tic62 trol mutant lacking thylakoid-bound ferredoxin-NADP+ oxidoreductase shows distinct metabolic phenotype (2014), Mol. Plant, 7, 45-57 .
[Shinohara 2017] Shinohara, F.; Kurisu, G.; Hanke, G.; Bowsher, C.; Hase, T.; Kimata-Ariga, Y. Structural basis for the isotype-specific interactions of ferredoxin and ferredoxin NADP+ oxidoreductase an evolutionary switch between photosynthetic and heterotrophic assimilation (2017), Photosynth. Res., 134, 281-289 .
[Tewari 2014] Tewari, R.; Satoh, M.; Kado, S.; Mishina, K.; Anma, M.; Enami, K.; Hanaoka, M.; Watanabe, M. Overproduction of stromal ferredoxin NADPH oxidoreductase in H2O2-accumulating Brassica napus leaf protoplasts (2014), Plant Mol. Biol., 86, 627-639 .
[Kinoshita 2017] Kinoshita, M.; Kim, J.Y.; Kume, S.; Lin, Y.; Mok, K.H.; Kataoka, Y.; Ishimori, K.; Markova, N.; Kurisu, G.; Hase, T.; Lee, Y.H. Energetic basis on interactions between ferredoxin and ferredoxin NADP+ reductase at varying physiological conditions (2017), Biochem. Biophys. Res. Commun., 482, 909-915 .
[Soldano 2014] Soldano, A.; Yao, H.; Rivera, M.; Ceccarelli, E.A.; Catalano-Dupuy, D.L. Heme-iron utilization by Leptospira interrogans requires a heme oxygenase and a plastidic-type ferredoxin-NADP+ reductase (2014), Biochim. Biophys. Acta, 1840, 3208-3217 .
[Kinoshita 2015] Kinoshita, M.; Kim, J.Y.; Kume, S.; Sakakibara, Y.; Sugiki, T.; Kojima, C.; Kurisu, G.; Ikegami, T.; Hase, T.; Kimata-Ariga, Y.; Lee, Y.H. Physicochemical nature of interfaces controlling ferredoxin NADP+ reductase activity through its interprotein interactions with ferredoxin (2015), Biochim. Biophys. Acta, 1847, 1200-1211 .
[Grzyb 2018] Grzyb, J.; Gieczewska, K.; Labuz, J.; Sztatelman, O. Detailed characterization of Synechocystis PCC 6803 ferredoxin NADP+ oxidoreductase interaction with model membranes (2018), Biochim. Biophys. Acta, 1860, 281-291 .
[Vorphal 2017] Vorphal, M.A.; Bruna, C.; Wandersleben, T.; Dagnino-Leone, J.; Lobos-Gonzalez, F.; Uribe, E.; Martinez-Oyanedel, J.; Bunster, M. Molecular and functional characterization of ferredoxin NADP(H) oxidoreductase from Gracilaria chilensis and its complex with ferredoxin (2017), Biol. Res., 50, 39 .
[Alcantara-Sanchez 2017] Alcantara-Sanchez, F.; Leyva-Castillo, L.E.; Chagolla-Lopez, A.; Gonzalez de la Vara, L.; Gomez-Lojero, C. Distribution of isoforms of ferredoxin-NADP+ reductase (FNR) in cyanobacteria in two growth conditions (2017), Int. J. Biochem. Cell Biol., 85, 123-134 .
[Omairi-Nasser 2014] Omairi-Nasser, A.; Galmozzi, C.V.; Latifi, A.; Muro-Pastor, M.I.; Ajlani, G. NtcA is responsible for accumulation of the small isoform of ferredoxin NADP oxidoreductase (2014), Microbiology, 160, 789-794 .
[Mulo 2017] Mulo, P.; Medina, M. Interaction and electron transfer between ferredoxin-NADP+ oxidoreductase and its partners structural, functional, and physiological implications (2017), Photosynth. Res., 134, 265-280 .
[Mosebach 2017] Mosebach, L.; Heilmann, C.; Mutoh, R.; Gaebelein, P.; Steinbeck, J.; Happe, T.; Ikegami, T.; Hanke, G.; Kurisu, G.; Hippler, M. Association of ferredoxin NADP+ oxidoreductase with the photosynthetic apparatus modulates electron transfer in Chlamydomonas reinhardtii (2017), Photosynth. Res., 134, 291-306 .
[Koskela 2018] Koskela, M.M.; Dahlstroem, K.M.; Goni, G.; Lehtimaeki, N.; Nurmi, M.; Velazquez-Campoy, A.; Hanke, G.; Boelter, B.; Salminen, T.A.; Medina, M.; Mulo, P. Arabidopsis FNRL protein is an NADPH-dependent chloroplast oxidoreductase resembling bacterial ferredoxin-NADP+ reductases (2018), Physiol. Plant., 162, 177-190 .
[Hachiya 2016] Hachiya, T.; Ueda, N.; Kitagawa, M.; Hanke, G.; Suzuki, A.; Hase, T.; Sakakibara, H. Arabidopsis root-type ferredoxin NADP(H) oxidoreductase 2 is involved in detoxification of nitrite in roots (2016), Plant Cell Physiol., 57, 2440-2450 .
[Lehtimaeki 2014] Lehtimaeki, N.; Koskela, M.M.; Dahlstroem, K.M.; Pakula, E.; Lintala, M.; Scholz, M.; Hippler, M.; Hanke, G.T.; Rokka, A.; Battchikova, n.; salminen, t.a.; mulo, p. posttranslational modifications of ferredoxin-NADP+ oxidoreductase in Arabidopsis chloroplasts (2014), Plant Physiol., 166, 1764-1776 .
[Kozuleva 2016] Kozuleva, M.; Goss, T.; Twachtmann, M.; Rudi, K.; Trapka, J.; Selinski, J.; Ivanov, B.; Garapati, P.; Steinhoff, H.J.; Hase, T.; Scheibe, R.; Klare, J.P.; Hanke, G.T. Ferredoxin NADP(H) oxidoreductase abundance and location influences redox poise and stress tolerance (2016), Plant Physiol., 172, 1480-1493 .
[Boonma 2017] Boonma, S.; Romsang, A.; Duang-Nkern, J.; Atichartpongkul, S.; Trinachartvanit, W.; Vattanaviboon, P.; Mongkolsuk, S. The FinR-regulated essential gene fprA, encoding ferredoxin NADP+ reductase Roles in superoxide-mediated stress protection and virulence of Pseudomonas aeruginosa (2017), PLoS ONE, 12, e0172071 .
[Terauchi 2009] Terauchi, A.M.; Lu, S.-F.; Zaffagnini, M.; Tappa, S.; Hirasawa, M.; Tripathy, J.N.; Knaff, D.B.; Farmer, P.J.; Lemaire, S.D.; Hase, T.; Merchant, S.S. Pattern of expression and substrate specificity of chloroplast ferredoxins from Chlamydomonas reinhardtii (2009), J. Biol. Chem., 284, 25867-25878 .
[Grabsztunowicz 2021] Grabsztunowicz, M.; Rantala, M.; Ivanauskaite, A.; Blomster, T.; Koskela, M.M.; Vuorinen, K.; Tyystjaervi, E.; Burow, M.; Overmyer, K.; Maehoenen, A.P.; Mulo, P. Root-type ferredoxin-NADP+ oxidoreductase isoforms in Arabidopsis thaliana expression patterns, location and stress responses (2021), Plant Cell Environ., 44, 548-558.